Caption: STAT3 signaling pathway. The IL-6 cytokine triggers dimerization and activation of the IL6 receptor with its gp130 subunit. JAK phosphorylation in turn results in STAT3 phosphorylation, which dimerizes and translocates to the nucleus to upregulate target genes associated with stemness and GSC survival. Inhibition of the STAT3 pathway can be achieved at several points, including targeting of receptor signaling using WP1066 or bazedoxifene and inhibition of STAT3 dimerization and signaling using Stattic, STA-21, or S31-201. GP130—glycoprotein 130, IL6R—IL6 receptor, P—phosphorylation, STAT3—signal transducer and activator of transcription 3.
Paper: Molecular Pathways and Genomic Landscape of Glioblastoma Stem Cells: Opportunities for Targeted Therapy. Andrew M. Hersh, et al. Cancers (Basel). 2022 Aug;14(15):3743. PMC9367289, F2
Pathway figure: Molecular Pathways and Genomic Landscape of Glioblastoma Stem Cells: Opportunities for Targeted Therapy
